A KEGG ortholog group

Reactions catalysed
  2,3-Bis-(O-phytanyl)-sn-glycerol 1-phosphate + 8 NAD+ <=> 2,3-Bis-(O-geranylgeranyl)-sn-glycerol 1-phosphate + 8 NADH + 8 H+ (R10325)
  2,3-Bis-(O-phytanyl)-sn-glycerol 1-phosphate + 8 NADP+ <=> 2,3-Bis-(O-geranylgeranyl)-sn-glycerol 1-phosphate + 8 NADPH + 8 H+ (R10326)
  2,3-Bis-(O-phytanyl)-sn-glycerol 1-phosphate + Acceptor <=> 2,3-Bis-(O-geranylgeranyl)-sn-glycerol 1-phosphate + Reduced acceptor (R10331)

Pathways
  Glycerophospholipid metabolism (map00564)
  Biosynthesis of secondary metabolites (map01110)

Functional classification
  Enzymes > 1. Oxidoreductases > 1.3  Acting on the CH-CH group of donors > 1.3.1  With NAD+ or NADP+ as acceptor > 1.3.1.101  2,3-bis-O-geranylgeranyl-sn-glycerol 1-phosphate reductase [NAD(P)H]
  Enzymes > 1. Oxidoreductases > 1.3  Acting on the CH-CH group of donors > 1.3.7  With an iron-sulfur protein as acceptor > 1.3.7.11  2,3-bis-O-geranylgeranyl-sn-glycero-phospholipid reductase

Name of this ortholog: digeranylgeranylglycerophospholipid reductase
KEGG ortholog K17830
Symbol: GGR
EC: 1.3.1.101, 1.3.7.11

References
  Nishimura Y and Eguchi T. Biosynthesis of archaeal membrane lipids: digeranylgeranylglycerophospholipid reductase of the thermoacidophilic archaeon Thermoplasma acidophilum. J Biochem 139:1073-81 (2006) doi:10.1093/jb/mvj118
  Murakami M et al. Geranylgeranyl reductase involved in the biosynthesis of archaeal membrane lipids in the hyperthermophilic archaeon Archaeoglobus fulgidus. FEBS J 274:805-14 (2007) doi:10.1111/j.1742-4658.2006.05625.x
